Alitretinoin
Mus musculus, Comparative Toxicogenomics Database, MeSH D000077556

Alitretinoin results in increased expression of mRNA:
- Bcl2a1a, Crabp2 (PMID 16339527)
- Abca1 (PMID 27026705)
- Abcc3 (PMID 15824121)
- Abcg1 (PMID 16024918)
- Cyp26a1 (PMID 16688765)
- Cyp3a11 (PMID 19686701)
- Mttp (PMID 15537571)
- Per1 (PMID 17069763)
- Pik3r1 (PMID 16288212)
- Ppargc1a (PMID 16513826)
- Rara (PMID 8892963)
- Rarb (PMID 16413115)
- Rxrg (PMID 12114515)
- Spp1 (PMID 16392701)
- Ucp1 (PMID 10600643)

Alitretinoin results in decreased expression of mRNA:
- Bglap, H4c16, Spp1 (PMID 16392701)
- Gck, Pdx1, Slc2a2 (PMID 21670153)
- Capn1, Capn2 (PMID 17460283)
- Retn (PMID 15047602)
- Rxrg (PMID 12114515)
- Tert (PMID 16180984)
- Tgfb1 (PMID 16611854)
- Tshb (PMID 16306084)

Alitretinoin results in decreased secretion of protein:
- Ifng (PMID 11970994)
- Retn (PMID 15047602)

Alitretinoin results in increased expression of protein:
- Nefm (PMID 8892963)
- Pik3r1 (PMID 16288212)

Alitretinoin results in decreased phosphorylation of protein:
- Akt1 (PMID 16288212)

Alitretinoin results in increased phosphorylation of protein:
- Akt1 (PMID 16288212)

Alitretinoin results in increased secretion of protein:
- Il4 (PMID 11970994)

Alitretinoin results in increased localization of protein:
- Rxra (PMID 16204233)

Alitretinoin affects the activity of protein:
- Rxrg (PMID 9092800)

Alitretinoin results in decreased activity of protein:
- Slc2a2 (PMID 21115832)

Alitretinoin results in decreased susceptibility to protein:
- Tgfb1 (PMID 21152098)

Alitretinoin results in decreased expression of protein:
- Tshb (PMID 16306084)

Interactions in context:
- 3-aminobenzamide promotes the reaction [Alitretinoin promotes the reaction [T0901317 results in increased expression of ABCA1 mRNA]] (PMID 27026705)
- 3-aminobenzamide promotes the reaction [Alitretinoin results in increased expression of ABCA1 mRNA] (PMID 27026705)
- Alitretinoin promotes the reaction [T0901317 results in increased expression of ABCA1 mRNA] (PMID 27026705)
- Alitretinoin promotes the reaction [T0901317 results in increased expression of ABCA1 protein] (PMID 27026705)
- T0901317 promotes the reaction [Alitretinoin results in increased expression of ABCA1 mRNA] (PMID 27026705)
- [T0901317 co-treated with Alitretinoin] results in increased expression of ABCG1 mRNA (PMID 16024918)
- [15-deoxy-delta(12,14)-prostaglandin J2 co-treated with Alitretinoin] results in decreased phosphorylation of AKT1 protein (PMID 16611854)
- Alitretinoin inhibits the reaction [Lipopolysaccharides results in increased secretion of IL12B protein] (PMID 16303184)
- Alitretinoin inhibits the reaction [Lipopolysaccharides results in increased secretion of IL1B protein] (PMID 16303184)
- [Fenofibrate co-treated with Alitretinoin] inhibits the reaction [Lipopolysaccharides results in increased secretion of IL1B protein] (PMID 15968640)
- IL4 protein promotes the reaction [Alitretinoin results in increased secretion of IL4 protein] (PMID 11970994)
- [Fenofibrate co-treated with Alitretinoin] inhibits the reaction [Lipopolysaccharides results in increased secretion of IL6 protein] (PMID 15968640)
- Dactinomycin inhibits the reaction [[[Dexamethasone co-treated with INS protein co-treated with 1-Methyl-3-isobutylxanthine] co-treated with Alitretinoin] results in increased expression of SLC27A1 mRNA] (PMID 10777552)
- [[Dexamethasone co-treated with INS protein co-treated with 1-Methyl-3-isobutylxanthine] co-treated with Alitretinoin] results in increased expression of SLC27A1 mRNA (PMID 10777552)
- [[Dexamethasone co-treated with INS protein co-treated with 1-Methyl-3-isobutylxanthine] co-treated with Alitretinoin] results in increased uptake of Oleic Acid (PMID 10777552)
- [Dexamethasone co-treated with INS protein co-treated with 1-Methyl-3-isobutylxanthine] results in increased susceptibility to Alitretinoin (PMID 10777552)
- [15-deoxy-delta(12,14)-prostaglandin J2 co-treated with Alitretinoin] results in decreased phosphorylation of KLF6 protein (PMID 16611854)
- RPS6KB1 protein inhibits the reaction [[15-deoxy-delta(12,14)-prostaglandin J2 co-treated with Alitretinoin] results in decreased phosphorylation of KLF6 protein] (PMID 16611854)
- [15-deoxy-delta(12,14)-prostaglandin J2 co-treated with Alitretinoin] results in decreased phosphorylation of MAPK1 protein (PMID 16611854)
- [15-deoxy-delta(12,14)-prostaglandin J2 co-treated with Alitretinoin] results in decreased phosphorylation of MAPK3 protein (PMID 16611854)
- [15-deoxy-delta(12,14)-prostaglandin J2 co-treated with Alitretinoin] results in decreased phosphorylation of MTOR protein (PMID 16611854)
- Alitretinoin results in increased activity of [RXRA protein binds to NR1I3 protein] (PMID 19686701)
- [Tretinoin co-treated with Alitretinoin] affects the reaction [Vitamin A affects the expression of PCK1 mRNA] (PMID 16317119)
- [Pioglitazone co-treated with Alitretinoin] inhibits the reaction [PPARG protein results in increased susceptibility to Methamphetamine] (PMID 17019405)
- PPARG protein promotes the reaction [Alitretinoin results in increased expression of PPARGC1A mRNA] (PMID 16513826)
- 2-chloro-5-nitrobenzanilide inhibits the reaction [Alitretinoin results in increased expression of PPARGC1A mRNA] (PMID 16513826)
- RXRA protein promotes the reaction [Alitretinoin results in increased expression of PPARGC1A mRNA] (PMID 16513826)
- [15-deoxy-delta(12,14)-prostaglandin J2 co-treated with Alitretinoin] results in increased expression of PTEN protein (PMID 16611854)
- Alitretinoin binds to [RXRA protein binds to RARB protein] (PMID 15159591)
- [Alitretinoin co-treated with RXRA protein] results in increased expression of RARB mRNA (PMID 22310326)
- sodium arsenite inhibits the reaction [[Alitretinoin co-treated with RXRA protein] results in increased expression of RARB mRNA] (PMID 22310326)
- RARG gene mutant form results in decreased susceptibility to Alitretinoin (PMID 10748128)
- RBP1 gene mutant form results in increased abundance of Alitretinoin (PMID 21670153)
- [15-deoxy-delta(12,14)-prostaglandin J2 co-treated with Alitretinoin] results in decreased phosphorylation of RPS6KA1 protein (PMID 16611854)
- [15-deoxy-delta(12,14)-prostaglandin J2 co-treated with Alitretinoin] results in decreased phosphorylation of and results in decreased activity of RPS6KB1 protein (PMID 16611854)
- RPS6KB1 protein inhibits the reaction [[15-deoxy-delta(12,14)-prostaglandin J2 co-treated with Alitretinoin] results in decreased expression of TGFB1 mRNA] (PMID 16611854)
- Alitretinoin binds to and results in increased activity of RXRA protein (PMID 17084873)
- Alitretinoin inhibits the reaction [TGIF1 protein binds to RXRA protein] (PMID 16428452)
- Alitretinoin inhibits the reaction [TGIF1 protein results in increased activity of RXRA protein] (PMID 16428452)
- Alitretinoin results in increased activity of [RXRA protein binds to RXRA protein] (PMID 15997096, 19686701)
- ethyl(E,E,E)-7-(2-n-propoxy-5,5,8,8-tetramethyl-5,6,7,8-tetrahydro-naphthalen-3-yl)-6-fluorp-3-methylocta-2,4,6-trienoate inhibits the reaction [Alitretinoin results in increased activity of [RXRA protein binds to RXRA protein]] (PMID 15997096)
- [T0901317 co-treated with Alitretinoin] results in increased expression of SMAD3 protein (PMID 17194744)
- 15-deoxy-delta(12,14)-prostaglandin J2 promotes the reaction [Alitretinoin results in decreased expression of TGFB1 mRNA] (PMID 16611854)
- 2-chloro-5-nitrobenzanilide inhibits the reaction [[Alitretinoin co-treated with 15-deoxy-delta(12,14)-prostaglandin J2] results in decreased expression of TGFB1 mRNA] (PMID 16611854)
- bisphenol A diglycidyl ether inhibits the reaction [[Alitretinoin co-treated with 15-deoxy-delta(12,14)-prostaglandin J2] results in decreased expression of TGFB1 mRNA] (PMID 16611854)
- Alitretinoin inhibits the reaction [Lipopolysaccharides results in increased secretion of TNF protein] (PMID 16303184)
- [Fenofibrate co-treated with Alitretinoin] inhibits the reaction [Lipopolysaccharides results in increased secretion of TNF protein] (PMID 15968640)

Effects on cell and tissue processes:
- [T0901317 co-treated with Alitretinoin] results in increased apoptotic process, in Insulin-Secreting Cells, Cell Line (PMID 17194744)
- [T0901317 co-treated with Alitretinoin] results in decreased cell cycle, in Insulin-Secreting Cells, Cell Line (PMID 17194744)
- Alitretinoin results in decreased cell population proliferation, in Prostate (PMID 20932324)
- [T0901317 co-treated with Alitretinoin] results in decreased cell population proliferation, in Insulin-Secreting Cells, Cell Line (PMID 17194744)
- Alitretinoin inhibits the reaction [[[Dexamethasone co-treated with 1-Methyl-3-isobutylxanthine co-treated with INS1 protein] affects cellular lipid metabolic process] which results in increased abundance of Lipids], in 3T3-L1 Cells (PMID 34323617)
- Alitretinoin promotes the reaction [[[Dexamethasone co-treated with 1-Methyl-3-isobutylxanthine co-treated with INS1 protein] affects cellular lipid metabolic process] which results in increased abundance of Lipids], in Skull, Bone Marrow, Stromal Cells, Cell Line (PMID 34323617)
- Alitretinoin results in increased cellular senescence, in Prostate (PMID 20932324)
- Alitretinoin results in decreased positive regulation of cell population proliferation, in Keratinocytes, Cell Line, Transformed (PMID 10748128)
- RARG gene mutant form inhibits the reaction [Alitretinoin results in decreased positive regulation of cell population proliferation], in Keratinocytes, Cell Line, Transformed (PMID 10748128)
- [22-hydroxycholesterol co-treated with Alitretinoin] inhibits the reaction [8-((4-chlorophenyl)thio)cyclic-3',5'-AMP results in increased positive regulation of lipid transport], in Macrophages, Cell Line (PMID 16415093)
- [22-hydroxycholesterol co-treated with Alitretinoin] inhibits the reaction [8-((4-chlorophenyl)thio)cyclic-3',5'-AMP results in increased positive regulation of lipid transport], in Macrophages, Peritoneal, Cells, Cultured (PMID 16415093)
- [22-hydroxycholesterol co-treated with Alitretinoin] inhibits the reaction [[8-((4-chlorophenyl)thio)cyclic-3',5'-AMP results in increased positive regulation of lipid transport] which results in increased export of Cholesterol], in Macrophages, Cell Line (PMID 16415093)
- [22-hydroxycholesterol co-treated with Alitretinoin] inhibits the reaction [[8-((4-chlorophenyl)thio)cyclic-3',5'-AMP results in increased positive regulation of lipid transport] which results in increased export of Cholesterol], in Macrophages, Peritoneal, Cells, Cultured (PMID 16415093)
- [22-hydroxycholesterol co-treated with Alitretinoin] inhibits the reaction [[8-((4-chlorophenyl)thio)cyclic-3',5'-AMP results in increased positive regulation of lipid transport] which results in increased export of Phospholipids], in Macrophages, Cell Line (PMID 16415093)
- Alitretinoin results in increased T-helper 2 cell lineage commitment, in CD4-Positive T-Lymphocytes, Cells, Cultured (PMID 11970994)
- IL4 protein promotes the reaction [Alitretinoin results in increased T-helper 2 cell lineage commitment], in CD4-Positive T-Lymphocytes, Cells, Cultured (PMID 11970994)
